Regulog: Fur - Xanthomonadales
Species: Xanthomonadales
Database: RegPrecise 3
Biological process: Iron homeostasis
Effector: Iron ion, (Fe2+)
Regulator family: FUR
Regulator type: Transcription factor
Regulation mode: repressor (activator)
Genomes: Xylella fastidiosa 9a5c (10 genes); Xanthomonas campestris pv. campestris str. ATCC 33913 (20 genes); Stenotrophomonas maltophilia K279a (39 genes); Xanthomonas axonopodis pv. citri str. 306 (19 genes)
Most common sites: AAACGATAACGATTTACATTT, AATTGAGAACCATTCCTAACA, AAATGAGAGTTCATCTCATTT, AAATGAGAATGGCTCTTGATC, AAATGAGAATGGTTATTATTT, AATTGACACCTATTCTCGTTT

Regulated gene orthologs, most conserved first:
- feoA (Ferrous iron transport protein A): 4 of 4 genomes (XF0932, XCC1834, Smlt2210, XAC1854)
- feoB (Ferrous iron transport protein B): 4 of 4 genomes (XF0933, XCC1835, Smlt2211, XAC1855)
- XF0934 (conserved hypothetical protein): 4 of 4 genomes (XF0934, XCC1836, Smlt2212, XAC1856)
- bfr (Bacterioferritin): 4 of 4 genomes (XF0395, XCC0482, Smlt4297, XAC0493)
- bfd (Bacterioferritin-associated ferredoxin): 4 of 4 genomes (XF0394, XCC0481, Smlt4298, XAC0492)
- fhuA (Ferrichrome-iron receptor, TonB-dependent): 4 of 4 genomes (XF0599, XCC2772, Smlt1148, XAC1435)
- piuC (Iron-uptake factor PiuC): 4 of 4 genomes (XF0598, XCC2773, Smlt1146, XAC2942)
- pepSY (putative transmembrane PepSY family protein): 4 of 4 genomes (XF0597, XCC2775, Smlt1142, XAC2944)
- COG3656 (Predicted periplasmic protein): 4 of 4 genomes (XF0596, XCC2776, Smlt1141, XAC2945)
- fpvA (Putative receptor for Fe(III)-coprogen, Fe(III)-ferrioxamine B and Fe(III)-rhodotrulic acid, TonB-dependent): 3 of 4 genomes (XCC0158, Smlt1233, XAC0176)
- fpr (Ferredoxin--NADP(+) reductase (EC 1.18.1.2)): 3 of 4 genomes (XCC1414, Smlt3227, XAC1458)
- hemP (Hemin uptake protein HemP): 3 of 4 genomes (XCC0767, Smlt0794, XAC0822)
- hemR (Hemin uptake system outer membrane receptor, TonB-dependent): 3 of 4 genomes (XCC0768, Smlt0795, XAC0823)
- XAC0824 (Hemin transport protein): 3 of 4 genomes (XCC0769, Smlt0796, XAC0824)
- XAC2943 (FOG: TPR repeat, SEL1 subfamily): 3 of 4 genomes (XCC2774, Smlt1147, XAC2943)
- fhuE (Outer membrane receptor for ferric coprogen and ferric-rhodotorulic acid, TonB-dependent): 3 of 4 genomes (XCC3216, Smlt3999, XAC3370)
- COG1272 (Predicted membrane protein hemolysin III homolog): 2 of 4 genomes (XF0175, XAC3043)
- pfeA (Outer membrane receptor for ferrienterochelin, TonB-dependent): 2 of 4 genomes (Smlt1426, XAC3620)
- COG4773 (Outer membrane receptor for ferric coprogen and ferric-rhodotorulic acid, TonB-dependent): 1 of 4 genomes (XCC4162)
- fecI4 (putative ECF-family sigma factor for iron metabolism): 1 of 4 genomes (Smlt2935)
- fecR4 (putative transcriptional regulatory FecR iron transport regulator family protein): 1 of 4 genomes (Smlt2936)
- fecA4 (putative TonB dependent receptor protein): 1 of 4 genomes (Smlt2937)
- fecI (Putative RNA polymerase sigma factor for iron metabolism): 1 of 4 genomes (Smlt2848)
- fecR (Putative transmembrane FecR family iron uptake regulator protein): 1 of 4 genomes (Smlt2849)
- fecA (putative TonB dependent extracellular heme-binding protein): 1 of 4 genomes (Smlt2850)
- bfrA (putative exogenous ferric siderophore receptor, TonB-dependent): 1 of 4 genomes (Smlt1144c)
- fecI2 (putative RNA polymerase sigma factor for iron metabolism): 1 of 4 genomes (Smlt2664)
- fecR2 (putative iron uptake transcriptional regulator protein): 1 of 4 genomes (Smlt2665)
- fecA2 (putative TonB-dependent ferric siderophore receptor): 1 of 4 genomes (Smlt2666)
- fecI3 (putative RNA polymerase ECF sigma factor for iron metabolism): 1 of 4 genomes (Smlt3900)
- fecR3 (putative transmembrane FecR sensor protein): 1 of 4 genomes (Smlt3899)
- fecA3 (putative extracellular heme-binding protein, TonB-dependent): 1 of 4 genomes (Smlt3898)
- COG4771 (Outer membrane receptor for ferrienterochelin, TonB-dependent): 1 of 4 genomes (Smlt2858)
- XAC0271 (Putative iron uptake protein): 1 of 4 genomes (Smlt1567)
- XAC0269 (Putative iron uptake protein): 1 of 4 genomes (Smlt1565)
